Operon: yfjD
Organism: Escherichia coli K-12 MG1655
Source: RegulonDB 14.5
Location: 2748774-2750060, forward strand
Promoter sequences: the transcription start is the capital letter

Genes in order:
1. yfjD (b4461): UPF0053 family inner membrane protein YfjD

Transcription units:
- yfjD; repressed by GlaR. Weak evidence.
